# Ceramide (d16:0)

SwissLipids class SLM:000399802.
Abbreviation: Cer(d16:0)
Synonyms: N-acylhexadecasphinganine
Parent class: Ceramide
Formula: C17H34NO3R
SMILES: CCCCCCCCCCCCC[C@@H](O)[C@H](CO)NC([*])=O
ChEBI: CHEBI:82881
Lipid structures in the class: 85